Target: ITGBL1
Organism: Homo sapiens
Identifier: O95965
Protein name: Integrin beta-like protein 1

Regulation collected from pathway and interaction resources:
- AR (Androgen receptor) regulates transcription of ITGBL1 [HTRIdb; PMID 20610535]

Intercellular roles and location: adhesion, ecm, extracellular, matrix adhesion, plasma membrane transmembrane, receptor, secreted